ING5 (Homo sapiens): relations recorded in Comparative Toxicogenomics Database
Gene-to-gene relations here were derived automatically, often by joining two papers through a shared chemical. They need not mean that one gene acts on the other.

ING5 has its expression controlled by INS [PMID 28628672]; NOG [PMID 27188386].
ING5 is affected by 2,3,7,8-tetrachlorodibenzodioxine [PMID 29704546]; 3-isobutyl-1-methyl-7H-xanthine [PMID 28628672]; 4,4'-sulfonyldiphenol [PMID 28628672]; Aflatoxin B2 alpha [PMID 30157460]; Arsenic Trioxide [PMID 20458559]; CGP 52608 [PMID 28238834]; FR900359 [PMID 37730182]; acrolein [PMID 32699268]; aflatoxin B1 [PMID 21641981, 28458013]; all-trans-retinoic acid [PMID 33167477]; alpha-pinene [PMID 32699268]; aristolochic acid A [PMID 33212167]; benzene [PMID 19162166]; benzo[a]pyrene [PMID 26238291]; bisphenol A [PMID 28628672]; bisphenol F [PMID 31601247]; butanal [PMID 26079696]; caffeine [PMID 35688186]; cisplatin [PMID 27392435]; copper(II) sulfate [PMID 19549813]; coumarin [PMID 35688186]; dexamethasone [PMID 28628672]; dorsomorphin [PMID 27188386]; ethyl methanesulfonate [PMID 23649840]; formaldehyde [PMID 23649840].
ING5 is affected by hydrogen peroxide [PMID 20044591]; indometacin [PMID 28628672]; methyl methanesulfonate [PMID 23649840]; ozone [PMID 32699268]; silicon dioxide [PMID 25895662]; sunitinib [PMID 31533062]; trichostatin A [PMID 24935251, 28542535]; valproic acid [PMID 20546886, 21427059, 23179753, 24383497, 24935251, 25979313 and 3 more]; volatile organic compound [PMID 32699268]; vorinostat [PMID 27188386].
ING5 is in a complex with RORA.